Reaction: 4 Semidione = 4 catechol + O2
Not balanced or not checked.
Compounds:
- Semidione (MNXM730661; seedM:cpd12695)
- catechol (MNXM731896; chebi:18135), C6H6O2, charge 0, SMILES OC1=CC=CC=C1O
- O2 (MNXM735438; chebi:15379), O2, charge 0, SMILES O=O

The same reaction in each source database:
- ModelSEED: O2 + 4 Catechol = 4 Semidione

Names: LACCASE-RXN; reac_470

Source identifiers: ModelSEED rxn30723
MetaNetX MNXR179371
